Organism: Arabidopsis thaliana
Source: AraCyc 15.0

Steps:
1. an octanoyl-[acp] + a [lipoyl-carrier protein]-L-lysine => a [lipoyl-carrier protein] N6-octanoyl-L-lysine + a soluble [acyl-carrier protein] + H+ (EC 2.3.1.181)
   enzyme: lipoyl(octanoyl) transferase, encoded by AT1G04640.1, AT4G31050.1, AT1G47578.1; evidence: computational
2. 2 S-adenosyl-L-methionine + a [lipoyl-carrier protein] N6-octanoyl-L-lysine + 2 sulfurated [sulfur carrier] + 2 reduced [2Fe-2S] ferredoxin => a [lipoyl-carrier protein]-N6-lipoyl-L-lysine + 2 5'-deoxyadenosine + 2 L-methionine + 2 unsulfurated [sulfur carrier] + 2 oxidized [2Fe-2S] ferredoxin (EC 2.8.1.8)
   enzyme: lipoic acid synthase, encoded by AT2G20860.1; evidence: experimental, PMID 9808738
   enzyme: lipoyl synthase, encoded by AT5G08415.1; evidence: computational

Genes (6): LIP2, AT4G31050, AT1G47578, LIP1, AT5G08415, FdC1

Pathway name: lipoate biosynthesis and incorporation I

Identifier: PWY0-501
Pathway class: Lipoate Biosynthesis
Evidence: experimental
References: PMID 12062419

Summary:
In Arabidopsis, elements of the pathway for lipoate biosynthesis appear to be present in both chloroplasts and mitochondria [PMID 12062419]. Lipoate synthase is found in both of these organelles [PMID 9808738, 12062419]. There is also evidence that octanoyl-ACP is produced in spinach [PMID 1988450] and pea [PMID 10671542].
